MAPKAPK3
Type: protein
Organism: Homo sapiens
Identifier: Q16644
Protein name: MAP kinase-activated protein kinase 3

Curated causal relations that act on it:
MAPK14 (Mitogen-activated protein kinase 14) up-regulates the activity of MAPKAPK3 by phosphorylation.
  Evidence (PMID 11157753; Mus musculus, NIH-3T3 cell): These results, taken together, suggest the importance of the docking interaction in the efficient phosphorylation and activation of 3pk by p38.

CREB5 (Cyclic AMP-responsive element-binding protein 5) increases the expression of MAPKAPK3 by transcriptional regulation (indirect).
  Evidence (PMID 21132541; Homo sapiens, chorda gubernaculum): Our result verified CREB5 biological regulation module in the upstream of frontal cortex of HIVE-control patients (MAPKAPK3 activation; DGKG, LY96, TNFRSF11B inhibition) and downstream (ATP6V0E1, CFB, DGKG, MX1, TGFBR3 activation; LGALS3BP, RASGRP3, RDX, STAT1 inhibition),